BDH1 (Homo sapiens): relations recorded in Comparative Toxicogenomics Database
Pathway Commons computed the links between genes from records about chemicals. Many just mean that two genes share a chemical or a treatment in the cited papers.

BDH1 has its expression controlled by NOG [PMID 27188386]; PPARG [PMID 16197558].
BDH1 has its state changed by CYP2C19 [PMID 20443640, 24350712, 27464947]; CYP3A4 [PMID 20443640, 27464947]; CYP3A5 [PMID 20443640, 27464947]; CYP3A7 [PMID 20443640, 27464947].
BDH1 is affected by 17beta-estradiol [PMID 20106945]; 2,3,7,8-tetrachlorodibenzodioxine [PMID 11007951, 16054898, 21724226, 26159488]; 2-palmitoylglycerol [PMID 37199045]; 4,4'-sulfonyldiphenol [PMID 34186270]; 5-Hydroxythalidomide; 5-fluorouracil [PMID 15585135, 16803524]; Arsenic Trioxide [PMID 22521957]; CGP 52608 [PMID 28238834]; Copper [PMID 20971185]; Lactic Acid [PMID 30851411]; Lasiocarpine [PMID 32234424]; N(alpha)-methyl-L-tryptophan [PMID 31054353]; N-Nitrosopyrrolidine [PMID 32234424]; O-methyleugenol [PMID 32234424]; acrylamide [PMID 32763439]; aflatoxin B1 [PMID 20106945, 27153756]; all-trans-retinoic acid [PMID 33167477]; aristolochic acid A [PMID 33212167]; benzo[a]pyrene [PMID 19770486, 20106945, 27901495, 32234424]; benzo[e]pyrene [PMID 30157460]; bisphenol A [PMID 31601247]; butanal [PMID 26079696]; cadmium atom [PMID 35301059]; ciglitazone [PMID 16197558]; cycloheximide [PMID 11007951].
BDH1 is affected by cyclosporin A [PMID 20106945, 23830897, 25562108, 27989131]; dexamethasone [PMID 25047013]; dorsomorphin [PMID 27188386]; doxorubicin [PMID 17888722, 26873546, 29803840]; endosulfan [PMID 26159488]; entinostat [PMID 26272509, 27188386]; ethyl methanesulfonate [PMID 23649840]; formaldehyde [PMID 23649840]; fulvestrant [PMID 31601247]; gallic acid [PMID 34408198]; isotretinoin [PMID 20436886]; ivermectin [PMID 32959892]; methapyrilene [PMID 30157460]; methyl methanesulfonate [PMID 23649840]; nickel sulfate [PMID 22714537]; paracetamol [PMID 25704631, 29067470, 33387578]; perfluorononanoic acid [PMID 32588087]; phenethyl isothiocyanate [PMID 26678675]; phenobarbital [PMID 35881160]; quercetin [PMID 21632981]; sodium arsenite [PMID 28595984, 29301061, 34032870]; sunitinib [PMID 31533062]; temozolomide [PMID 31758290]; tert-butyl hydroperoxide [PMID 29432895]; triclosan [PMID 30510588].
BDH1 is affected by tris(2-butoxyethyl) phosphate [PMID 29024780]; urethane [PMID 28818685]; valproic acid [PMID 25979313, 29154799].
BDH1 is in a complex with RORA.